MNXR158893: HMR 9620

Reaction: Na(+) [side 1] + chloride [side 1] + choline [side 1] = Na(+) [side 2] + chloride [side 2] + choline [side 2]
Mass and charge balanced. Transport between compartments.

The same reaction in each source database:
- BiGG HMR_9620 (HMR 9620): Choline C5H14NO [cytosol] + Chloride [cytosol] + Sodium [cytosol] = Choline C5H14NO [extracellular] + Chloride [extracellular] + Sodium [extracellular]
- VMH HMR_9620: Sodium [extracellular] + Choline [extracellular] + Chloride [extracellular] => Sodium [cytosol] + Choline [cytosol] + Chloride [cytosol]
